Reaction: (2-hydroxyphenyl)acetate (MNXM2160) = (2,6-dihydroxyphenyl)acetic acid (MNXM9398)
Not balanced or not checked.
Compounds:
- (2-hydroxyphenyl)acetate (MNXM2160; chebi:62423), C8H7O3, charge -1, SMILES O=C([O-])CC1=CC=CC=C1O
- (2,6-dihydroxyphenyl)acetic acid (MNXM9398; chebi:952), C8H8O4, charge 0, SMILES O=C(O)CC1=C(O)C=CC=C1O

The same reaction in each source database:
- KEGG: 2-Hydroxyphenylacetate <=> 2,6-Dihydroxyphenylacetate
- ModelSEED: 2-Hydroxyphenylacetate = 2,6-Dihydroxyphenylacetate

Names: R05001

Source identifiers: KEGG R05001, ModelSEED rxn03404
MetaNetX MNXR109279
